Ligand: LILRA3
Organism: Homo sapiens
Protein name: Leukocyte immunoglobulin-like receptor subfamily A member 3

Receptors in cell-cell communication lists:
1. IGSF9B (Protein turtle homolog B): listed by Cellinker (via LIANA)
2. NETO2 (Neuropilin and tolloid-like protein 2): listed by Cellinker (via LIANA)
3. PILRB (Paired immunoglobulin-like type 2 receptor beta): listed by Cellinker (via LIANA)
4. TNFRSF10B (Tumor necrosis factor receptor superfamily member 10B): listed by Cellinker (via LIANA)